Ortholog: [histone H3]-lysine9 N-dimethyltransferase
KEGG ortholog K24405
Symbol: SUVH1
EC: 2.1.1.368

Reactions catalysed
- Protein lysine + S-Adenosyl-L-methionine <=> Protein N6-methyl-L-lysine + S-Adenosyl-L-homocysteine (R03875)
- S-Adenosyl-L-methionine + Protein N6-methyl-L-lysine <=> S-Adenosyl-L-homocysteine + Protein N6,N6-dimethyl-L-lysine (R04866)

Pathways
- Lysine degradation (map00310)
- Metabolic pathways (map01100)

Functional classification
- KEGG Orthology (KO) > Brite Hierarchies > Protein families: genetic information processing > Chromosome and associated proteins
- Enzymes > 2. Transferases > 2.1  Transferring one-carbon groups > 2.1.1  Methyltransferases > 2.1.1.368  [histone H3]-lysine9 N-dimethyltransferase
- Chromosome and associated proteins > Eukaryotic type > Histone modification proteins > HMTs (histone methyltransferases) > HKMTs (histone lysine methyltransferases)

Genes in model organisms
- Arabidopsis thaliana (thale cress): SUVH1
- Oryza sativa japonica (Japanese rice): 4327359, 4339168, 4350865

Cross-references
- GO: 0046974

References
- Yu Y et al. Molecular characterization of the tobacco SET domain protein NtSET1 unravels its role in histone methylation, chromatin binding, and segregation. Plant J 40:699-711 (2004) doi:10.1111/j.1365-313X.2004.02240.x
